An enzyme

## Reaction
- 2 glutathione + homocystine = glutathione disulfide + 2 homocysteine

## Reactions in KEGG
- Homocystine + 2 Glutathione <=> Glutathione disulfide + 2 Homocysteine (R01110)
- L-Homocystine + 2 Glutathione <=> 2 L-Homocysteine + Glutathione disulfide (R01292)

## Substrates
- glutathione; homocystine

## Products
- glutathione disulfide; homocysteine

## Pathways
- Cysteine and methionine metabolism (map00270)
- Glutathione metabolism (map00480)
- Metabolic pathways (map01100)

The enzyme described above: glutathione---homocystine transhydrogenase
EC 1.8.4.1
Class: Oxidoreductases > Acting on a sulfur group of donors > With a disulfide as acceptor
Systematic name: glutathione:homocystine oxidoreductase

## Comment
- The reactions catalysed by this enzyme and by others in this subclass may be similar to those catalysed by EC 2.5.1.18 glutathione transferase.

## History
- EC 1.8.4.1 created 1961

## References
- RACKER E. Glutathione-homocystine transhydrogenase. J Biol Chem 217:867-74 (1955) PMID:13271447
